An enzyme

## Reaction
  Produces alpha-D-fructofuranose beta-D-fructofuranose 1,2':2,3'-dianhydride (DFA III) by successively eliminating the diminishing (2->1)-beta-D-fructan (inulin) chain from the terminal D-fructosyl-D-fructosyl disaccharide.

This enzyme is inulin fructotransferase (DFA-III-forming).
EC 4.2.2.18
Class: Lyases > Carbon-oxygen lyases > Acting on polysaccharides
Systematic name: (2->1)-beta-D-fructan lyase (alpha-D-fructofuranose-beta-D-fructofuranose-1,2':2,3'-dianhydride-forming)
Also called: inulin fructotransferase (DFA-III-producing); inulin fructotransferase (depolymerizing); inulase II; inulinase II; inulin fructotransferase (depolymerizing, difructofuranose-1,2':2,3'-dianhydride-forming); inulin D-fructosyl-D-fructosyltransferase (1,2':2,3'-dianhydride-forming); inulin D-fructosyl-D-fructosyltransferase (forming alpha-D-fructofuranose beta-D-fructofuranose 1,2':2,3'-dianhydride); 2,1-beta-D-fructan lyase (alpha-D-fructofuranose-beta-D-fructofuranose-1,2':2,3'-dianhydride-forming)

## Comment
  This enzyme, like EC 4.2.2.16 [levan fructotransferase (DFA-IV-forming)] and EC 4.2.2.17 [inulin fructotransferase (DFA-I-forming)], sequentially eliminates disaccharides from the non-reducing terminus of the fructan chain, with the disaccharide leaving as a difructose dianhydride. These enzymes have long been known as fructotransferases, so this is retained in the accepted name. Since the transfer is intramolecular, the reaction is an elimination and, hence, the enzyme is a lyase, belonging in EC 4.

## History
  EC 4.2.2.18 created 1976 as EC 2.4.1.93, transferred 2004 to EC 4.2.2.18, modified 2025

## References
  Uchiyama T. Action of Arthrobacter ureafaciens inulinase II on several oligofructans and bacterial levans. Biochim Biophys Acta 397:153-63 (1975) PMID:1148257
  Uchiyama T et al. Purification and properties of Arthrobacter ureafaciens inulase II. Biochim Biophys Acta 315:412-420 (1973)
